Biosynthesis of aurachin C, aurachin D, aurachin SS in Streptomyces sp.

Organism: Streptomyces sp. (NCBI taxon 1931)
Biosynthetic class: PKS; terpene
Locus: KY810820.1, positions 1-20232
Annotation: completeness unknown, quality questionable.

Compounds
- aurachin C: SMILES CC1=C(C(=O)C2=CC=CC=C2N1O)C/C=C(\C)/CC/C=C(\C)/CCC=C(C)C; database ids npatlas:NPA006757
- aurachin D: SMILES CC1=C(C(=O)C2=CC=CC=C2N1)C/C=C(\C)/CC/C=C(\C)/CCC=C(C)C; database ids npatlas:NPA019718
- aurachin SS: SMILES CC1=[N+](C2=CC=CC=C2C(=C1C/C=C(\C)/CCC=C(C)C)OC)[O-]; database ids npatlas:NPA021662

Genes, in cluster order
- ARM20253.1: multidrug resistance protein. predicted role: transport
- ARM20254.1: hypothetical protein
- ARM20255.1: SauP1. predicted role: biosynthetic, additional; domains p450
- ARM20256.1: SauM2
- ARM20257.1: SauM3. predicted role: biosynthetic, additional; domains DXP_synthase_N
- ARM20258.1: SauI. predicted role: biosynthetic; domains NapT7
- ARM20259.1: SauT. predicted role: biosynthetic, additional; domain order Thioesterase
- ARM20260.1: SauE. predicted role: biosynthetic, additional; domain order AMP-binding
- ARM20261.1: SauD. predicted role: biosynthetic; domains ketoacyl-synt
- ARM20262.1: SauC. predicted role: biosynthetic; domain order PKS_KS(Iterative-KS)
- ARM20263.1: SauB. predicted role: biosynthetic, additional; domain order PP-binding
- ARM20264.1: SauA
- ARM20265.1: SauP2. predicted role: biosynthetic, additional; domains p450
- ARM20266.1: SauR
- ARM20267.1: hypothetical protein

References: PMID 28420868